L-lysine biosynthesis via DAP pathway in Chlamydia trachomatis serovar A (strain ATCC VR-571B / DSM 19440 / HAR-13)

Class: Amino-acid biosynthesis

Sub-pathway: (S)-tetrahydrodipicolinate from L-aspartate
Step 3 of 4: 4-hydroxy-tetrahydrodipicolinate synthase, gene dapA (CTA_0393), UniProt Q3KLZ5, EC 4.3.3.7
  L-aspartate 4-semialdehyde + pyruvate = (2S,4S)-4-hydroxy-2,3,4,5-tetrahydrodipicolinate + H2O + H(+) [RHEA:34171]
  Location: Cytoplasm
  Evidence for the pathway: by sequence model
Step 4 of 4: 4-hydroxy-tetrahydrodipicolinate reductase, gene dapB (CTA_0396), UniProt Q3KLZ2, EC 1.17.1.8
  (S)-2,3,4,5-tetrahydrodipicolinate + NAD(+) + H2O = (2S,4S)-4-hydroxy-2,3,4,5-tetrahydrodipicolinate + NADH + H(+) [RHEA:35323]
  (S)-2,3,4,5-tetrahydrodipicolinate + NADP(+) + H2O = (2S,4S)-4-hydroxy-2,3,4,5-tetrahydrodipicolinate + NADPH + H(+) [RHEA:35331]
  Location: Cytoplasm
  Evidence for the pathway: by sequence model

Sub-pathway: LL-2,6-diaminopimelate from (S)-tetrahydrodipicolinate (aminotransferase route)
Step 1 of 1: LL-diaminopimelate aminotransferase, gene dapL (CTA_0425), UniProt Q3KLW3, EC 2.6.1.83
  (2S,6S)-2,6-diaminopimelate + 2-oxoglutarate = (S)-2,3,4,5-tetrahydrodipicolinate + L-glutamate + H2O + H(+) [RHEA:23988]
  Cofactors: pyridoxal 5'-phosphate
  Evidence for the pathway: by sequence model

Sub-pathway: DL-2,6-diaminopimelate from LL-2,6-diaminopimelate
Step 1 of 1: Diaminopimelate epimerase, gene dapF (CTA_0470), UniProt Q3KLS0, EC 5.1.1.7
  (2S,6S)-2,6-diaminopimelate = meso-2,6-diaminopimelate [RHEA:15393]
  Location: Cytoplasm
  Evidence for the pathway: by sequence model
